Reaction: L-cysteinyl-[protein] (MNXM1089926) + ATP (MNXM3) + a long-chain fatty acid (MNXM726856) = an S-(long-chain fatty acyl)-L-cysteinyl-[protein] (MNXM1090561) + diphosphate (MNXM11) + AMP (MNXM728294)
Not balanced or not checked.

The same reaction in each source database:
- Rhea: a long-chain fatty acid + L-cysteinyl-[protein] + ATP = an S-(long-chain fatty acyl)-L-cysteinyl-[protein] + AMP + diphosphate

Names: long-chain-fatty-acid--protein ligase
EC numbers: 6.2.1.19 (long-chain-fatty-acid--protein ligase)
Source identifiers: Rhea 20101
MetaNetX MNXR166069
